fluorescein-methotrexate
Oryctolagus cuniculus, Comparative Toxicogenomics Database, MeSH C103864

Interactions in context:
- fluorescein-methotrexate inhibits the reaction [ABCC2 protein affects the transport of estradiol-17 beta-glucuronide] (PMID 9614209)
